Polychlorinated Biphenyls
Ursus maritimus, Comparative Toxicogenomics Database, MeSH D011078

Polychlorinated Biphenyls affects the secretion of protein:
- ALB (PMID 21903210)

Interactions in context:
- [Polychlorinated Biphenyls co-treated with Halogenated Diphenyl Ethers co-treated with Hydrocarbons, Chlorinated] results in decreased expression of FABP4 mRNA (PMID 27602593)
- [Polychlorinated Biphenyls analog co-treated with Dichlorodiphenyl Dichloroethylene analog] inhibits the reaction [Rosiglitazone results in increased activity of PPARG protein] (PMID 27602593)
- [Polychlorinated Biphenyls co-treated with Halogenated Diphenyl Ethers co-treated with Hydrocarbons, Chlorinated] inhibits the reaction [Rosiglitazone results in increased activity of PPARG protein] (PMID 27602593)
- [Polychlorinated Biphenyls co-treated with Halogenated Diphenyl Ethers co-treated with Hydrocarbons, Chlorinated] results in decreased expression of PPARG mRNA (PMID 27602593)

Effects on cell and tissue processes:
- [Polychlorinated Biphenyls co-treated with Halogenated Diphenyl Ethers co-treated with Hydrocarbons, Chlorinated] results in increased positive regulation of cell death, in Adipocytes, Cells, Cultured (PMID 27602593)
